A healthy neuromuscular junction (NMJ) is a tripartite synapse composed of a motor neuron (MN) terminal synapsing onto a muscle fiber
ALS as a distal axonopathy: molecular mechanisms affecting neuromuscular junction stability in the presymptomatic stages of the disease. Elizabeth B. Moloney, et al. Front Neurosci. 2014;8:252. PMC4132373, F1

(A) A healthy neuromuscular junction (NMJ) is a tripartite synapse composed of a motor neuron (MN) terminal synapsing onto a muscle fiber. Terminal Schwann cells (TSCs) that envelop the junction have a role in supporting and maintaining the motor neuron terminal. (B) Potential endogenous compensatory effects that could counteract NMJ instability in ALS. CD44 is upregulated by TSCs in ALS mice and is known to encourage IGF-1 production to provide trophic support to damaged muscle fibers. CD44 has also been found to colocalize with ErbB, and can amplify the NRG1-ErbB pathway with two potential outcomes (1) indirectly via paracrine stimulation of the NRG1-ErbB pathway in MN, which is involved in synapse formation/maturation and/or (2) directly via NRG1-ErbB pathway in TSCs, which is involved in survival and maintenance of TSC (vital for correct synapse function). APP (in muscle) can be cleaved (by α-secretase followed by γ-secretase) to form secreted-APP-α (sAPP-α), which can bind CRMP2 (and maintain it in a non-phosphorylated, neuroprotective state) resulting in stabilization of the neuronal cytoskeleton. sAPP-α is also known to bind SEMA3A and prevent its repulsive effects on the nerve terminal (presumably by preventing SEMA3A binding to NRP1, which leaves CRMP2 in an unphosphorylated, neuroprotective state, thus helping to stabilize the neuronal cytoskeleton). (C) Detrimental effects of non-guidance and axon guidance molecules on NMJ stability in ALS. Non-guidance molecules (in purple) such as galectin-1 (gal-1; secreted from TSCs) and amyloid precursor protein (APP; expressed by damaged muscle fibers) can both directly cause synapse degradation (see main text for further detail). Axon guidance molecules (in green) like SEMA3A (expressed by TSCs), NOGO-A (expressed by muscle fibers) and EPHA4 (expressed by motor neurons) are upregulated in ALS mice. SEMA3A and NOGO-A can influence the stability of the neuronal cytoskeleton via activation of the collapsing response mediator protein (CRMP)-pathway. SEMA3A does this via interaction with neuropilin-1 (NRP1) on the plasma membrane of MN, resulting in the phosphorylation of CRMP2. NOGO-A (in muscle) interacts with its receptor, NgR (on MN), to activate the CRMP4-RhoA kinase pathway. CRMP2 and CRMP4 can interact directly with cytoskeletal proteins (microtubulin and actin respectively) to negatively alter their dynamics. EPHA4 (expressed by MN) feeds into the RhoA-kinase pathway, which also regulates cytoskeletal dynamics. (D) Potential therapies that target specific molecular components of the NMJ to improve NMJ stability in ALS. The administration of trophic factors (such as VEGF, IGF-1, and GDNF) has been shown to have direct neuroprotective effects and/or effects on TSC survival and maintenance (Krakora et al., ). Administration of recombinant gal-1 (gal-1oxd; the oxidized form) is neuroprotective; presumably through a mechanism that enhances VEGF-signaling (gal-1oxd binds NRP1, which enhances binding of co-receptor VEGFR2). Administration of β-secretase blockers has the potential to enhance sAPP-α production (by enhancing the non-amyloidogenic cleavage pathway). sAPP-α binds to unphosphorlyated CRMP2 which may help maintain CRMP2 in an non-phosphorylated state and thus aid in the stabilization of the neuronal cytoskeleton. Neutralization strategies using antibodies directed toward NRP1 (Venkova et al., ) or NOGO-A (Bros-Facer et al., ) have the ability to inhibit these signaling pathways, probably by preventing phosphorylation of the appropriate CRMPs, and thus enhancing neuronal cytoskeleton stabilization. Fasudil, a RhoA-kinase inhibitor, can be administered to prevent EPHA4 function by inhibiting the activation of downstream mediators that usually lead to the destabilization of the neuronal cytoskeleton. The ideal treatment for ALS would therefore combine the various interventions listed above to increase the potential success of the therapeutic approach by enhancing the beneficial pathways and inhibiting the destructive pathways respectively.

Candidate Homo sapiens genes, from OCR of the figure and alias matching: CD44, NRP1, APP, SEMA3A, EPHA4
